Organism: Mus musculus
Source: CORUM 5.0

Subunits:
Max
Mxd1
Sin3b

Complex: Mad-Max-mSin3B complex